Polypeptide chain elongation in Ureaplasma parvum serovar 3 (strain ATCC 700970)

Class: Protein biosynthesis

Member: Elongation factor P, gene efp (UU298), UniProt Q9PQJ3
  Location: Cytoplasm
  Function: Involved in peptide bond synthesis. Stimulates efficient translation and peptide-bond synthesis on native or reconstituted 70S ribosomes in vitro. Probably functions indirectly by altering the affinity of the ribosome for aminoacyl-tRNA, thus increasing their reactivity as acceptors for peptidyl transferase (By similarity).
